MAPK10 (Homo sapiens): relations recorded in NCI Pathway Interaction Database
Pathway Commons derived these pairs by rule from the database's reactions. Any PMIDs belong to those reactions, and may not test the pair.

MAPK10 has its phosphorylation controlled by RALA [PMID 8878481, 9362518, 10318845, 10748139, 11279271, 11389443 and 19 more]; RALB [PMID 8878481, 9362518, 10318845, 10748139, 11279271, 11389443 and 19 more].